1-deoxy-D-xylulose 5-phosphate biosynthesis in Wolinella succinogenes (strain ATCC 29543 / DSM 1740 / CCUG 13145 / JCM 31913 / LMG 7466 / NCTC 11488 / FDC 602W) (Vibrio succinogenes)

Class: Metabolic intermediate biosynthesis

Sub-pathway: 1-deoxy-D-xylulose 5-phosphate from D-glyceraldehyde 3-phosphate and pyruvate
Step 1 of 1: 1-deoxy-D-xylulose-5-phosphate synthase, gene dxs (WS1996), UniProt Q7M7Z0, EC 2.2.1.7
  D-glyceraldehyde 3-phosphate + pyruvate + H(+) = 1-deoxy-D-xylulose 5-phosphate + CO2 [RHEA:12605]
  Cofactors: Mg(2+), thiamine diphosphate
  Evidence for the pathway: by sequence model
